Targeting the PI3K/Akt/mTOR Pathway – Beyond Rapalogs
Targeting the PI3K/Akt/mTOR Pathway – Beyond Rapalogs. Ben Markman, et al. Oncotarget. 2010 Nov;1(7):530-543. PMC3248125, F1

A ligand engaged RTK binds PI3K, either directly or indirectly via adaptor molecules such as IRS1, removing the inhibitory action of the p85 regulatory subunit on the catalytic p110 subunit. The active kinase generates PIP3 at the lipid membrane. PIP3 facilitates the phosphorylation of Akt by PDK1, while the mTOR-rictor complex contributes a second phosphate residue to Akt. As the central effector of the PI3K pathway, Akt transmits signal to a host of downstream substrates, thus influencing a variety of key cellular functions. Pathway activity is negatively regulated by PTEN and the S6K-IRS1 feedback loop. Pharmacological inhibition of the pathway is achieved through a variety of compounds in clinical use at various points along the pathway that are indicated by the red ⊣.

Automatic matches of the figure's words to Mus musculus gene names (unchecked): act, Tes, da
